# Kir2.4
Class: voltage-gated ion channel
Family: Inwardly rectifying potassium channels (KIR)
Genes: human KCNJ14; mouse Kcnj14; rat Kcnj14

Ligands:
Endogenous: H+ (gating inhibitor, antagonist; pKi 7.1; human; PMID 10942728)
Endogenous: Mg2+ (inhibitor, non-selective; human)
Ba2+ (channel blocker, antagonist; pKi 3.4-4.2; rat; PMID 9592090, 17347781)
Ba2+ (channel blocker, antagonist; pKd 3.3; human; PMID 10942728)
Cs+ (channel blocker, antagonist; pKd 3.0-4.1; human; PMID 10942728)
Cs+ (channel blocker, antagonist; pKi 2.1; rat; PMID 9592090)